3-oxoisoheptadecanoyl-CoA (cpd40303) in ModelSEED biochemistry

formula C38H62N7O18P3S, charge -4; SMILES CC(C)CCCCCCCCCCCC(=O)CC(=O)SCCNC(=O)CCNC(=O)[C@H](O)C(C)(C)COP(=O)([O-])OP(=O)([O-])OC[C@H]1O[C@@H](n2cnc3c(N)ncnc32)[C@H](O)[C@@H]1OP(=O)([O-])[O-]; InChIKey RNYKJLHCAKTRHT-DUPKZGIXSA-J

Synonyms: 15-methyl-3-oxohexadecanoyl-CoA(4-); 15-methyl-3-oxohexadecanoyl-coenzyme A(4-); 15-methyl-3-oxopalmitoyl-CoA(4-); 15-methyl-3-oxopalmitoyl-coenzyme A(4-); 3'-phosphonatoadenosine 5'-{3-[(3R)-3-hydroxy-4-{[3-({2-[(13-methyl-3-oxohexadecanoyl)sulfanyl]ethyl}amino)-3-oxopropyl]amino}-2,2-dimethyl-4-oxobutyl] diphosphate}; 3-oxoisoheptadecanoyl-coenzyme A(4-)

ChEBI 71445

Formed in:
- NADP + 3-hydroxyisoheptadecanoyl-CoA <=> NADPH + H+ + 3-oxoisoheptadecanoyl-CoA (rxn50374)
- H+ + Malonyl-CoA + 13-methylmyristoyl-CoA <=> CoA + CO2 + 3-oxoisoheptadecanoyl-CoA (rxn50375)